EC 1.1.1.416: isopyridoxal dehydrogenase (5-pyridoxolactone-forming) (BRENDA)
Reaction: Isopyridoxal + NAD+ = 5-Pyridoxolactone + NADH + H+
Class: Oxidoreductases > Acting on the CH-OH group of donors > With NAD+ or NADP+ as acceptor
Synonyms: isopyridoxal dehydrogenase
KEGG pathways: Vitamin B6 metabolism
MetaCyc pathways: vitamin B6 degradation II

Protein in Arthrobacter sp. Cr-7: studied in [Lee 1986]
Natural substrates and products in Arthrobacter sp. Cr-7: isopyridoxal + NAD+ -> 5-pyridoxolactone + NADH + H+ (the enzyme participates in the degradation of pyridoxine) [Lee 1986]
Substrates and products in Arthrobacter sp. Cr-7: isopyridoxal + NAD+ -> 5-pyridoxolactone + NADH + H+ (the enzyme also catalyses the activity of EC 1.2.1.102, isopyridoxal dehydrogenase (5-pyridoxate-forming)) [Lee 1986]
Cofactors in Arthrobacter sp. Cr-7: NAD+ (no activity with NADP+ or thionicotinamide adenine dinucleotide) [Lee 1986]
Inhibitors (-) in Arthrobacter sp. Cr-7: 4-deoxyisopyridoxal (competitive) [Lee 1986]; 5-pyridoxic acid (competitive) [Lee 1986]; DTNB (0.005 mM, 50% loss of activity after 1 h) [Lee 1986]; HgCl2 (0.02 mM, 67% loss of activity after 1 h) [Lee 1986]; N-ethylmaleimide (2.5 mM, 71% loss of activity after 1 h) [Lee 1986]; NADH (noncompetitive) [Lee 1986]; PCMB (0.005 mM, 75% loss of activity after 1 h) [Lee 1986]; Thionicotinamide adenine dinucleotide (noncompetitive) [Lee 1986]
Ki in Arthrobacter sp. Cr-7: 0.00065 mM for 4-deoxyisopyridoxal (pH 8.0, 25°C) [Lee 1986]; 0.13 mM for Thionicotinamide adenine dinucleotide (pH 8.0, 25°C) [Lee 1986]; 0.25 mM for NADH (pH 8.0, 25°C) [Lee 1986]; 0.7 mM for 5-pyridoxic acid (pH 8.0, 25°C) [Lee 1986]
KM in Arthrobacter sp. Cr-7: 0.04 mM for NAD+ (pH 8.0, 25°C) [Lee 1986]; 0.04 mM for Isopyridoxal (pH 8.0, 25°C) [Lee 1986]
kcat in Arthrobacter sp. Cr-7: 10 s-1 for Isopyridoxal (pH 8.0, 25°C) [Lee 1986]
Function in Arthrobacter sp. Cr-7: metabolism (the enzyme participates in the degradation of pyridoxine) [Lee 1986]
Expression in Arthrobacter sp. Cr-7: up-regulated (the enzyme is induced in response to growth of the organisms on pyridoxine) [Lee 1986]
Subunits in Arthrobacter sp. Cr-7: homotetramer (4 * 60000, SDS-PAGE) [Lee 1986]
Molecular weight in Arthrobacter sp. Cr-7: 242000 Da (gel filtration) [Lee 1986]
pH optimum in Arthrobacter sp. Cr-7: 8-8.6 [Lee 1986]
Names used in Arthrobacter sp. Cr-7: isopyridoxal dehydrogenase [Lee 1986]

References:
[Lee 1986] Lee, Y.; Nelson, M.; Snell, E. Enzymes of vitamin B6 degradation. Purification and properties of isopyridoxal dehydrogenase and 5-formyl-3-hydroxy-2-methylpyridine-4-carboxylic-acid dehydrogenase (1986), J. Biol. Chem., 261, 15106-15111 .